A drug

Properties:
  Formula: C23H17FN6O. 2HCl. H2O
  Exact mass: 502.1087
  Mol weight: 503.35

Efficacy:
  Antineoplastic, Receptor tyrosine kinase inhibitor

Diseases:
  Non-small cell lung cancer (MET exon 14 skipping positive)

Targets:
  MET* [HSA_VAR:4233v4]

Pathways of the targets:
  Ras signaling pathway (hsa04014)
  PI3K-Akt signaling pathway (hsa04151)
  Pathways in cancer (hsa05200)
  Transcriptional misregulation in cancer (hsa05202)
  Non-small cell lung cancer (hsa05223)

Networks:
  Non-small cell lung cancer (nt06266)

Metabolism:
  Enzyme: CYP3A4, AOX1

Class:
  Antineoplastic
  DG01918  Tyrosine kinase inhibitor
  DG01917  Receptor tyrosine kinase inhibitor
  Metabolizing enzyme substrate
  DG01633  CYP3A/CYP3A4 substrate
  DG02913  CYP3A4 substrate
  DG02953  AOX1 substrate

This drug is Capmatinib hydrochloride (USAN).
KEGG drug D10891
Also called: Capmatinib hydrochloride hydrate (JAN); Tabrecta (TN)

Classification:
  Anatomical Therapeutic Chemical (ATC) classification > L ANTINEOPLASTIC AND IMMUNOMODULATING AGENTS > L01 ANTINEOPLASTIC AGENTS > L01E PROTEIN KINASE INHIBITORS > L01EX Other protein kinase inhibitors > L01EX17 Capmatinib
  USP drug classification > Antineoplastics > Molecular Target Inhibitors > MET Inhibitors > Capmatinib
  Therapeutic category of drugs in Japan > 4  Agents affecting cellular function > 42  Antineoplastics > 429  Miscellaneous > 4291  Other Antitumors
  Drug groups > Antineoplastic > DG01918  Tyrosine kinase inhibitor > DG01917  Receptor tyrosine kinase inhibitor > DG02081  Capmatinib
  Drug groups > Metabolizing enzyme substrate > DG01633  CYP3A/CYP3A4 substrate > DG02913  CYP3A4 substrate > DG02081  Capmatinib
  Drug groups > Metabolizing enzyme substrate > DG02953  AOX1 substrate > DG02081  Capmatinib
  Target-based classification of drugs > Protein kinases > Receptor tyrosine kinases (RTK) > MET family > MET* [HSA_VAR:4233v4]
  New drug approvals in the USA [br08319.html] > New molecular entities and new therapeutic biological products
  New drug approvals in Japan [br08318.html] > Drugs with new active ingredients
  New drug approvals in the USA, Europe and Japan [br08328.html] > Approval dates by FDA, EMA and PMDA
  Drug metabolizing enzymes and transporters [br08309.html] > Drug metabolizing enzymes
  Pharmacogenomic biomarkers [br08341.html] > Somatic variations in targeted cancer therapies

Comment:
  Therapeutic category: 4291
  ATC code: L01EX17
  Chemical structure group: DG02081
  Product (DG02081): D10891<JP/US>

Cross-references:
  CAS: 1865733-40-9
  PubChem: 336445209
